Colchicine
Cricetulus griseus, Comparative Toxicogenomics Database, MeSH D003078

Interactions in context:
- Sesquiterpenes analog inhibits the reaction [ABCB1 protein affects the transport of Colchicine] (PMID 15466210)
- ABCB1A protein results in decreased susceptibility to Colchicine (PMID 7907587)
